MNXR175642: CDP-diacylglycerol:L-serine 3-sn-phosphatidyltransferase

Reaction: CMP (MNXM1103302) + L-1-PHOSPHATIDYL-SERINE (MNXM1108039) + H(+) (MNXM1) = CDPDIACYLGLYCEROL (MNXM732257) + L-serine (MNXM737787)
Mass and charge balanced.
Compounds:
- CMP (MNXM1103302; chebi:60377), C9H12N3O8P, charge -2, SMILES NC1=NC(=O)N([C@@H]2O[C@H](COP(=O)([O-])[O-])[C@@H](O)[C@H]2O)C=C1
- L-1-PHOSPHATIDYL-SERINE (MNXM1108039; seedM:cpd27342), C8H11NO10P*2, charge -1, SMILES [*]C(=O)OC[C@H](COP(=O)([O-])OC[C@H]([NH3+])C(=O)[O-])OC([*])=O
- H(+) (MNXM1; mnx:PROTON), H, charge 1, SMILES [H+]
- CDPDIACYLGLYCEROL (MNXM732257; seedM:cpd22517), C14H17N3O15P2*2, charge -2, SMILES [*]C(=O)OC[C@H](COP(=O)([O-])OP(=O)([O-])OC[C@H]1O[C@@H](N2C=CC(N)=NC2=O)[C@H](O)[C@@H]1O)OC([*])=O
- L-serine (MNXM737787; chebi:33384), C3H7NO3, charge 0, SMILES [NH3+][C@@H](CO)C(=O)[O-]
EC numbers: 2.7.8.8 (CDP-diacylglycerol--serine O-phosphatidyltransferase)

The same reaction in each source database:
- ModelSEED rxn20569 (CDP-diacylglycerol:L-serine 3-sn-phosphatidyltransferase; CDP-diacylglycerol-L-serine O-phosphatidyltransferase; CDP-diacylglycerol-serine O-phosphatidyltransferase; CDP-diacylglycerol:L-serine 3-O-phosphatidyltransferase; CDP-diglyceride-L-serine phosphatidyltransferase; CDP-diglyceride:serine phosphatidyltransferase; CDPdiglyceride-serine O-phosphatidyltransferase; PHOSPHASERSYN-RXN.c; PS synthase; cytidine 5'-diphospho-1,2-diacyl-sn-glycerol (CDPdiglyceride):L-serine O-phosphatidyltransferase; cytidine 5'-diphospho-1,2-diacyl-sn-glycerol:L-serine O-phosphatidyltransferase; cytidine diphosphoglyceride-serine O-phosphatidyltransferase; phosphatidylserine synthase; phosphatidylserine synthetase): L-Serine + CDPDIACYLGLYCEROL = CMP + H+ + L-1-PHOSPHATIDYL-SERINE
- ModelSEED rxn20570 (CDP-diacylglycerol:L-serine 3-sn-phosphatidyltransferase; CDP-diacylglycerol-L-serine O-phosphatidyltransferase; CDP-diacylglycerol-serine O-phosphatidyltransferase; CDP-diacylglycerol:L-serine 3-O-phosphatidyltransferase; CDP-diglyceride-L-serine phosphatidyltransferase; CDP-diglyceride:serine phosphatidyltransferase; CDPdiglyceride-serine O-phosphatidyltransferase; PHOSPHASERSYN-RXN.p; PS synthase; cytidine 5'-diphospho-1,2-diacyl-sn-glycerol (CDPdiglyceride):L-serine O-phosphatidyltransferase; cytidine 5'-diphospho-1,2-diacyl-sn-glycerol:L-serine O-phosphatidyltransferase; cytidine diphosphoglyceride-serine O-phosphatidyltransferase; phosphatidylserine synthase; phosphatidylserine synthetase): L-Serine + CDPDIACYLGLYCEROL = CMP + H+ + L-1-PHOSPHATIDYL-SERINE
